Organism: Bos taurus
Type: enzyme
General function: Energy production and conversion

Associated metabolites
Heme

Protein: Cytochrome b (gene cytb, UniProt Q6QLZ2, BMDBP01453)